Class: protein

Ligands:
1. Approved drug: pabinafusp alfa (antibody, binding; human; PMID 29606503)
2. delpacibart (antibody, binding; pKd 11.0; human)
3. lepunafusp alfa (antibody, binding; human)

Target: transferrin receptor (CD71)
Family: CD molecules
Genes: human TFRC; mouse Tfrc; rat Tfrc